Regulon: NrdR regulon
Organism: Beutenbergia cavernae DSM 12333
Source: RegPrecise 3
Regulator type: Transcription factor
Regulation mode: repressor
Size: 6 genes in 2 operons
Method: comparative genomics reconstruction; positions are relative to the first gene's start codon
Biological process: Deoxyribonucleotide biosynthesis
Effector: Deoxyribonucleotides
Regulator family: NrdR
Regulator locus tag: Bcav_2431
Regulog: NrdR - Micrococcineae

Regulated operons:
- nrdR. Sites: CGGCCACATCTAGTAG at -127 (score 3.7); CGCCTACATCTTGTGA at -95 (score 4.2). Genes: nrdR (Bcav_2431): Ribonucleotide reductase transcriptional regulator NrdR.
- nrdH-nrdI-nrdE-Bcav_0098-nrdF. Sites: ACACAAGGTCTTGGGG at -134 (score 4.4); CCACTAGGTGTAGTGT at -102 (score 4.9). Genes: nrdH (Bcav_0095): Glutaredoxin-like protein NrdH, required for reduction of Ribonucleotide reductase class Ib; nrdI (Bcav_0096): Ribonucleotide reduction protein NrdI; nrdE (Bcav_0097): Ribonucleotide reductase of class Ib (aerobic), alpha subunit (EC 1.17.4.1); Bcav_0098: hypothetical protein; nrdF (Bcav_0099): Ribonucleotide reductase of class Ib (aerobic), beta subunit (EC 1.17.4.1).
